nigerooligosaccharide degradation locus of Lactococcus cremoris subsp. cremoris MG1363 (PUL0683)

Experimentally studied polysaccharide utilization locus (dbCAN-PUL).
Substrate: nigerooligosaccharide
Direction: degradation
Organism: Lactococcus cremoris subsp. cremoris MG1363
Genome: NC_009004.1, 1815995-1823564
Loci: LLMG_RS09190-LLMG_RS09215 (llmg_1835-llmg_1840)
Evidence: enzyme activity assay, recombinant protein expression
PMID: 35293315
CAZyme families: GH31_15

Genes in order:

LLMG_RS09190, 1-990 (-): transcription factor, LacI,DBD-SUPERFAMILY + 0036955
LLMG_RS09195, 1077-3296 (-): CAZyme, GH31_15
LLMG_RS09200, 3323-3964 (-): DUF624 domain-containing protein
LLMG_RS09205, 4042-5604 (-): transporter, TC 3.A.1.1.10
LLMG_RS09215, 6459-7570 (-): transcription factor, DBD-SUPERFAMILY + 0039939